Pathway figure: Putative mechanisms by which neratinib down-regulates mutant K-RAS expression and inactivates Hippo Pathway function
Paper: Neratinib inhibits Hippo/YAP signaling, reduces mutant K-RAS expression, ONCOGENE and kills pancreatic and blood cancer cells. Paul Dent, et al. Oncogene. ;38(30):5890-5904. PMC7133220, F9
Possible Homo sapiens genes, matched automatically to the figure's text: ATG16L1, LATS1, LATS2, ATM

Caption: Neratinib via inhibition of MST3/4 causes Rubicon-dependent phagocytosis and in parallel, neratinib activates ATM-AMPK signaling that causes autophagosome formation. Collectively, this results in the cathepsin-dependent degradation of mutant K-RAS. Atorvastatin via reduced prenylation and sildenafil via increased PKG-dependent phosphorylation of K-RAS also independently act to lower mutant K-RAS levels. As part of this process at the plasma membrane, neratinib reduces PAK1 phosphorylation that leads to dephosphorylation of the PAK1 substrate Merlin/NF2. Dephosphorylated Merlin facilitates activation of LATS1/2, and active LATS1/2 phosphorylate YAP and TAZ. Phosphorylated YAP and TAZ leave the nucleus, preventing them from acting as transcriptional coactivators.
